Pathway figure: Proposed PIEZO1 regulation by pro-inflammatory conditions in in vitro endothelial cells
Paper: Transcriptional Profiling of Human Endothelial Cells Unveils PIEZO1 and Mechanosensitive Gene Regulation by Prooxidant and Inflammatory Inputs. German A. Arenas, et al. Antioxidants (Basel). 2023 Oct;12(10). PMC10604317, F6
Text mining of the figure suggests these Homo sapiens genes: TNF, CD40, ARHGEF7, ASCC1, H3P40, RELA, SYT1, GORASP1, WNK1, TNFRSF1A, BRD4, ATN1, PIEZO1

Caption: Summary of proposed PIEZO1 regulation by pro-inflammatory conditions in in vitro endothelial cells. TNF-α receptor activation by TNF-α led to NF-κB complex p65-p50 subunit activation and translocation to the nucleus after IkB-alpha ubiquitination. Cytoplasmic levels and activity of p65 are reduced by NOD and CORM-3, respectively. NOD also reduces nuclear p65 levels. BRD4, a transcriptional NF-κB enhancer, is inhibited by JQ1, but no effect in the regulation of PIEZO1 transcription was found. This diagram is simplified and does not consider every TNF-α signaling pathway (created in Biorender.com).
